Transport, Outer Membrane Porin in Escherichia coli ATCC 8739 (part 1 of 2)
Subsystem of iEC1349_Crooks, a genome-scale metabolic model of Escherichia coli ATCC 8739. It holds 278 reactions and 7 genes.
The model file names no subsystems; reactions are grouped by the subsystem or pathway that their identifiers have in BiGG, VMH, KEGG or MetaCyc, so a group may be only a fragment of its pathway.

1. Lactose transport via diffusion (extracellular to periplasm)
   Lactose [extracellular space] ⇌ Lactose [periplasm]
   Genes: ECOLC_RS17950 or ECOLC_RS14330 or ECOLC_RS12200 or ECOLC_RS07685

2. L-leucine transport via diffusion (extracellular to periplasm)
   L-Leucine [extracellular space] ⇌ L-Leucine [periplasm]
   Genes: ECOLC_RS17950 or ECOLC_RS14330 or ECOLC_RS12200 or ECOLC_RS07685

3. Agmatine transport via diffusion (extracellular to periplasm)
   Agmatine [extracellular space] ⇌ Agmatine [periplasm]
   Genes: ECOLC_RS17950 or ECOLC_RS14330 or ECOLC_RS12200 or ECOLC_RS07685

4. Ethanolamine transport via diffusion (extracellular)
   Ethanolamine [extracellular space] ⇌ Ethanolamine [periplasm]
   Genes: ECOLC_RS17950 or ECOLC_RS14330 or ECOLC_RS12200 or ECOLC_RS07685

5. Ethanesulfonate transport via diffusion (extracellular to periplasm)
   Ethanesulfonate [extracellular space] ⇌ Ethanesulfonate [periplasm]
   Genes: ECOLC_RS17950 or ECOLC_RS14330 or ECOLC_RS12200 or ECOLC_RS07685

6. Ethanol transport via diffusion (extracellular to periplasm)
   Ethanol [extracellular space] ⇌ Ethanol [periplasm]
   Genes: ECOLC_RS17950 or ECOLC_RS14330 or ECOLC_RS12200 or ECOLC_RS07685

7. Lipoate transport via diffusion (extracellular to periplasm)
   Lipoate [extracellular space] ⇌ Lipoate [periplasm]
   Genes: ECOLC_RS12200 or ECOLC_RS07685 or ECOLC_RS14330 or ECOLC_RS17950

8. Fructose 6-phosphate transport via diffusion (extracellular to periplasm)
   D-Fructose 6-phosphate [extracellular space] ⇌ D-Fructose 6-phosphate [periplasm]
   Genes: ECOLC_RS17950 or ECOLC_RS14330 or ECOLC_RS12200 or ECOLC_RS07685

9. Pantothenate transport via diffusion (extracellular to periplasm)
   (R)-Pantothenate [extracellular space] ⇌ (R)-Pantothenate [periplasm]
   Genes: ECOLC_RS17950 or ECOLC_RS14330 or ECOLC_RS12200 or ECOLC_RS07685

10. Alpha-ketoglutarate transport via diffusion (extracellular to periplasm)
   2-Oxoglutarate [extracellular space] ⇌ 2-Oxoglutarate [periplasm]
   Genes: ECOLC_RS17950 or ECOLC_RS14330 or ECOLC_RS12200 or ECOLC_RS07685

11. D-alanyl-D-alanine (DalaDala) transport via diffusion (extracellular to periplasm)
   D-Alanyl-D-alanine [extracellular space] ⇌ D-Alanyl-D-alanine [periplasm]
   Genes: ECOLC_RS17950 or ECOLC_RS14330 or ECOLC_RS12200 or ECOLC_RS07685

12. Propanal transport via diffusion (extracellular to periplasm)
   Propanal [extracellular space] ⇌ Propanal [periplasm]
   Genes: ECOLC_RS17950 or ECOLC_RS14330 or ECOLC_RS12200 or ECOLC_RS07685

13. Propionate transport via diffusion
   Propionate (n-C3:0) [extracellular space] ⇌ Propionate (n-C3:0) [periplasm]
   Genes: ECOLC_RS12200 or ECOLC_RS14330 or ECOLC_RS07685 or ECOLC_RS17950

14. L-alanine transport via diffusion (extracellular to periplasm)
   L-Alanine [extracellular space] ⇌ L-Alanine [periplasm]
   Genes: ECOLC_RS17950 or ECOLC_RS14330 or ECOLC_RS12200 or ECOLC_RS07685

15. Formaldehyde transport via diffusion (extracellular to periplasm)
   Formaldehyde [extracellular space] ⇌ Formaldehyde [periplasm]
   Genes: ECOLC_RS17950 or ECOLC_RS14330 or ECOLC_RS12200 or ECOLC_RS07685

16. 3-phenylpropionate transport via diffusion (extracellular to periplasm)
   Phenylpropanoate [extracellular space] ⇌ Phenylpropanoate [periplasm]
   Genes: ECOLC_RS17950 or ECOLC_RS14330 or ECOLC_RS12200 or ECOLC_RS07685

17. H2O transport via diffusion (extracellular to periplasm)
   H2O [extracellular space] ⇌ H2O [periplasm]
   Genes: ECOLC_RS14190 or Deleted or ECOLC_RS07685 or ECOLC_RS17950 or ECOLC_RS12355 or ECOLC_RS12200 or ECOLC_RS14330 (can also be spontaneous)

18. Allantoin transport via diffusion (extracellular to periplasm)
   Allantoin [extracellular space] ⇌ Allantoin [periplasm]
   Genes: ECOLC_RS17950 or ECOLC_RS14330 or ECOLC_RS12200 or ECOLC_RS07685

19. Phosphonate transport via diffusion (extracellular to periplasm)
   Phosphonate [extracellular space] ⇌ Phosphonate [periplasm]
   Genes: ECOLC_RS17950 or ECOLC_RS14330 or ECOLC_RS12200 or ECOLC_RS07685

20. Allose transport via diffusion (extracellular to periplasm)
   D-Allose [extracellular space] ⇌ D-Allose [periplasm]
   Genes: ECOLC_RS17950 or ECOLC_RS14330 or ECOLC_RS12200 or ECOLC_RS07685

21. L-Prolinylglycine transport via diffusion (extracellular to periplasm)
   L-Prolinylglycine [extracellular space] ⇌ L-Prolinylglycine [periplasm]
   Genes: ECOLC_RS17950 or ECOLC_RS14330 or ECOLC_RS12200 or ECOLC_RS07685

22. Pyridoxal transport via diffusion (extracellular)
   Pyridoxal [extracellular space] ⇌ Pyridoxal [periplasm]
   Genes: ECOLC_RS07685 or ECOLC_RS14330 or ECOLC_RS12200 or ECOLC_RS17950

23. Iron (II) transport via diffusion (extracellular to periplasm)
   Fe2+ [extracellular space] ⇌ Fe2+ [periplasm]
   Genes: ECOLC_RS17950 or ECOLC_RS14330 or ECOLC_RS12200 or ECOLC_RS07685

24. L-proline transport via diffusion (extracellular to periplasm)
   L-Proline [extracellular space] ⇌ L-Proline [periplasm]
   Genes: ECOLC_RS12200 or ECOLC_RS07685 or ECOLC_RS17950 or ECOLC_RS14330

25. Psicoselysine transporter via diffusion (extracellular)
   Psicoselysine [extracellular space] ⇌ Psicoselysine [periplasm]
   Genes: ECOLC_RS07685 or ECOLC_RS12200 or ECOLC_RS17950 or ECOLC_RS14330

26. AMP transport via diffusion (extracellular to periplasm)
   AMP [extracellular space] ⇌ AMP [periplasm]
   Genes: ECOLC_RS07685 or ECOLC_RS14330 or ECOLC_RS12200 or ECOLC_RS17950

27. GlcNAc-anhMurNAc transport via diffusion (extracellular to periplasm)
   N-Acetyl-D-glucosamine(anhydrous)N-Acetylmuramic acid [extracellular space] ⇌ N-Acetyl-D-glucosamine(anhydrous)N-Acetylmuramic acid [periplasm]
   Genes: ECOLC_RS17950 or ECOLC_RS14330 or ECOLC_RS12200 or ECOLC_RS07685

28. Pyruvate transport via diffusion (extracellular to periplasm)
   Pyruvate [extracellular space] ⇌ Pyruvate [periplasm]
   Genes: ECOLC_RS17950 or ECOLC_RS14330 or ECOLC_RS12200 or ECOLC_RS07685

29. Quinate transport via diffusion (extracellular to periplasm)
   Quinate [extracellular space] ⇌ Quinate [periplasm]
   Genes: ECOLC_RS07685 or ECOLC_RS12200 or ECOLC_RS17950 or ECOLC_RS14330

30. L-lysine transport via diffusion (extracellular to periplasm)
   L-Lysine [extracellular space] ⇌ L-Lysine [periplasm]
   Genes: ECOLC_RS17950 or ECOLC_RS14330 or ECOLC_RS12200 or ECOLC_RS07685

31. Phospho-L-serine transport via diffusion (extracellular to periplasm)
   O-Phospho-L-serine [extracellular space] ⇌ O-Phospho-L-serine [periplasm]
   Genes: ECOLC_RS17950 or ECOLC_RS14330 or ECOLC_RS12200 or ECOLC_RS07685

32. L-Lyxose transport via diffusion (extracellular to periplasm)
   L-Lyxose [extracellular space] ⇌ L-Lyxose [periplasm]
   Genes: ECOLC_RS17950 or ECOLC_RS14330 or ECOLC_RS12200 or ECOLC_RS07685

33. Formate transport via diffusion (extracellular to periplasm)
   Formate [extracellular space] ⇌ Formate [periplasm]
   Genes: ECOLC_RS17950 or ECOLC_RS14330 or ECOLC_RS12200 or ECOLC_RS07685

34. L-arginine transport via diffusion (extracellular to periplasm)
   L-Arginine [extracellular space] ⇌ L-Arginine [periplasm]
   Genes: ECOLC_RS17950 or ECOLC_RS14330 or ECOLC_RS12200 or ECOLC_RS07685

35. L-ascorbate transport via diffusion (extracellular to periplasm)
   L-Ascorbate [extracellular space] ⇌ L-Ascorbate [periplasm]
   Genes: ECOLC_RS17950 or ECOLC_RS14330 or ECOLC_RS12200 or ECOLC_RS07685

36. Ribose 5-phosphate transport via diffusion (extracellular to periplasm)
   Alpha-D-Ribose 5-phosphate [extracellular space] ⇌ Alpha-D-Ribose 5-phosphate [periplasm]
   Genes: ECOLC_RS17950 or ECOLC_RS14330 or ECOLC_RS12200 or ECOLC_RS07685

37. Fructoselysine transporter via diffusion (extracellular)
   Fructoselysine [extracellular space] ⇌ Fructoselysine [periplasm]
   Genes: ECOLC_RS17950 or ECOLC_RS14330 or ECOLC_RS12200 or ECOLC_RS07685

38. Iron (III) transport via diffusion (extracellular to periplasm)
   Iron (Fe3+) [extracellular space] ⇌ Iron (Fe3+) [periplasm]
   Genes: ECOLC_RS17950 or ECOLC_RS14330 or ECOLC_RS12200 or ECOLC_RS07685

39. D-Malate transport via diffusion (extracellular to periplasm)
   D-Malate [extracellular space] ⇌ D-Malate [periplasm]
   Genes: ECOLC_RS07685 or ECOLC_RS12200 or ECOLC_RS17950 or ECOLC_RS14330

40. D-arabinose transport via diffusion (extracellular to periplasm)
   D Arabinose [extracellular space] ⇌ D Arabinose [periplasm]
   Genes: ECOLC_RS17950 or ECOLC_RS14330 or ECOLC_RS12200 or ECOLC_RS07685

41. D-fructuronate transport via diffusion (extracellular)
   D-Fructuronate [extracellular space] ⇌ D-Fructuronate [periplasm]
   Genes: ECOLC_RS17950 or ECOLC_RS14330 or ECOLC_RS12200 or ECOLC_RS07685

42. D-fructose transport via diffusion (extracellular to periplasm)
   D-Fructose [extracellular space] ⇌ D-Fructose [periplasm]
   Genes: ECOLC_RS17950 or ECOLC_RS14330 or ECOLC_RS12200 or ECOLC_RS07685

43. L-asparagine transport via diffusion (extracellular to periplasm)
   L-Asparagine [extracellular space] ⇌ L-Asparagine [periplasm]
   Genes: ECOLC_RS17950 or ECOLC_RS14330 or ECOLC_RS12200 or ECOLC_RS07685

44. Arsenite transport via diffusion (extracellular to periplasm)
   Arsenite [extracellular space] ⇌ Arsenite [periplasm]
   Genes: ECOLC_RS17950 or ECOLC_RS14330 or ECOLC_RS12200 or ECOLC_RS07685

45. L-fucose transport via diffusion (extracellular to periplasm)
   L-Fucose [extracellular space] ⇌ L-Fucose [periplasm]
   Genes: ECOLC_RS17950 or ECOLC_RS14330 or ECOLC_RS12200 or ECOLC_RS07685

46. Melibiose transport via diffusion (extracellular to periplasm)
   Melibiose [extracellular space] ⇌ Melibiose [periplasm]
   Genes: ECOLC_RS17950 or ECOLC_RS14330 or ECOLC_RS12200 or ECOLC_RS07685

47. Methanol transport via diffusion (extracellular to periplasm)
   Methanol [extracellular space] ⇌ Methanol [periplasm]
   Genes: ECOLC_RS12200 or ECOLC_RS14330 or ECOLC_RS07685 or ECOLC_RS17950

48. Ribose transport via diffusion (extracellular to periplasm)
   D-Ribose [extracellular space] ⇌ D-Ribose [periplasm]
   Genes: ECOLC_RS17950 or ECOLC_RS14330 or ECOLC_RS12200 or ECOLC_RS07685

49. Fumarate transport via diffusion (extracellular to periplasm)
   Fumarate [extracellular space] ⇌ Fumarate [periplasm]
   Genes: ECOLC_RS17950 or ECOLC_RS14330 or ECOLC_RS12200 or ECOLC_RS07685

50. Putrescine transport via diffusion (extracellular to periplasm)
   Putrescine [extracellular space] ⇌ Putrescine [periplasm]
   Genes: ECOLC_RS17950 or ECOLC_RS14330 or ECOLC_RS12200 or ECOLC_RS07685

51. Malate transport via diffusion (extracellular to periplasm)
   L-Malate [extracellular space] ⇌ L-Malate [periplasm]
   Genes: ECOLC_RS17950 or ECOLC_RS14330 or ECOLC_RS12200 or ECOLC_RS07685

52. Pyridoxamine transport via diffusion (extracellular)
   Pyridoxamine [extracellular space] ⇌ Pyridoxamine [periplasm]
   Genes: ECOLC_RS07685 or ECOLC_RS14330 or ECOLC_RS12200 or ECOLC_RS17950

53. Mannose 6-phosphate transport via diffusion (extracellular to periplasm)
   D-Mannose 6-phosphate [extracellular space] ⇌ D-Mannose 6-phosphate [periplasm]
   Genes: ECOLC_RS17950 or ECOLC_RS14330 or ECOLC_RS12200 or ECOLC_RS07685

54. Arbutin transport via diffusion (extracellular to periplasm)
   Arbutin [extracellular space] → Arbutin [periplasm]
   Genes: ECOLC_RS07685 or ECOLC_RS12200 or ECOLC_RS17950 or ECOLC_RS14330

55. 2-O-alpha-mannosyl-D-glycerate transport via diffusion (extracellular to periplasm)
   2(alpha-D-Mannosyl)-D-glycerate [extracellular space] ⇌ 2(alpha-D-Mannosyl)-D-glycerate [periplasm]
   Genes: ECOLC_RS17950 or ECOLC_RS14330 or ECOLC_RS12200 or ECOLC_RS07685

56. D-mannose transport via diffusion (extracellular to periplasm)
   D-Mannose [extracellular space] ⇌ D-Mannose [periplasm]
   Genes: ECOLC_RS17950 or ECOLC_RS14330 or ECOLC_RS12200 or ECOLC_RS07685

57. Pyridoxine transport via diffusion (extracellular)
   Pyridoxine [extracellular space] ⇌ Pyridoxine [periplasm]
   Genes: ECOLC_RS07685 or ECOLC_RS14330 or ECOLC_RS12200 or ECOLC_RS17950

58. L-arabinose transport via diffusion (extracellular to periplasm)
   L-Arabinose [extracellular space] ⇌ L-Arabinose [periplasm]
   Genes: ECOLC_RS17950 or ECOLC_RS14330 or ECOLC_RS12200 or ECOLC_RS07685

59. Fusidic acid transport via diffusion (extracellular to periplasm)
   Fusidic acid [extracellular space] ⇌ Fusidic acid [periplasm]
   Genes: ECOLC_RS12200 or ECOLC_RS07685 or ECOLC_RS14330 or ECOLC_RS17950

60. D-methionine transport via diffusion (extracellular to periplasm)
   D-Methionine [extracellular space] ⇌ D-Methionine [periplasm]
   Genes: ECOLC_RS17950 or ECOLC_RS14330 or ECOLC_RS12200 or ECOLC_RS07685

61. L-rhamnose transport via diffusion (extracellular to periplasm)
   L-Rhamnose [extracellular space] ⇌ L-Rhamnose [periplasm]
   Genes: ECOLC_RS07685 or ECOLC_RS17950 or ECOLC_RS14330 or ECOLC_RS12200

62. D-glucose 1-phosphate transport via diffusion
   D-Glucose 1-phosphate [extracellular space] ⇌ D-Glucose 1-phosphate [periplasm]
   Genes: ECOLC_RS17950 or ECOLC_RS14330 or ECOLC_RS12200 or ECOLC_RS07685

63. L-methionine S-oxide diffusion (extracellular)
   L-Methionine Sulfoxide [extracellular space] ⇌ L-Methionine Sulfoxide [periplasm]
   Genes: ECOLC_RS17950 or ECOLC_RS14330 or ECOLC_RS12200 or ECOLC_RS07685

64. L-methionine R-oxide diffusion (extracellular)
   L-methionine-R-sulfoxide [extracellular space] ⇌ L-methionine-R-sulfoxide [periplasm]
   Genes: ECOLC_RS17950 or ECOLC_RS14330 or ECOLC_RS12200 or ECOLC_RS07685

65. L-aspartate transport via diffusion (extracellular to periplasm)
   L-Aspartate [extracellular space] ⇌ L-Aspartate [periplasm]
   Genes: ECOLC_RS17950 or ECOLC_RS14330 or ECOLC_RS12200 or ECOLC_RS07685

66. L-methionine transport via diffusion (extracellular to periplasm)
   L-Methionine [extracellular space] ⇌ L-Methionine [periplasm]
   Genes: ECOLC_RS17950 or ECOLC_RS14330 or ECOLC_RS12200 or ECOLC_RS07685

67. Magnesium (Mg+2) transport via diffusion (extracellular to periplasm)
   Magnesium [extracellular space] ⇌ Magnesium [periplasm]
   Genes: ECOLC_RS17950 or ECOLC_RS14330 or ECOLC_RS12200 or ECOLC_RS07685

68. Glycero-3-phosphocholine transport via diffusion (extracellular to periplasm)
   Sn-Glycero-3-phosphocholine [extracellular space] ⇌ Sn-Glycero-3-phosphocholine [periplasm]
   Genes: ECOLC_RS17950 or ECOLC_RS14330 or ECOLC_RS12200 or ECOLC_RS07685

69. Beta-alanine transport via diffusion (extracellular to periplasm)
   Beta-Alanine [extracellular space] ⇌ Beta-Alanine [periplasm]
   Genes: ECOLC_RS17950 or ECOLC_RS14330 or ECOLC_RS12200 or ECOLC_RS07685

70. Minocycline transport via diffusion (extracellular to periplasm)
   Minocycline [extracellular space] ⇌ Minocycline [periplasm]
   Genes: ECOLC_RS12200 or ECOLC_RS07685 or ECOLC_RS14330 or ECOLC_RS17950

71. Selenate transport via diffusion (extracellular to periplasm)
   Selenate [extracellular space] ⇌ Selenate [periplasm]
   Genes: ECOLC_RS12200 or ECOLC_RS14330 or ECOLC_RS07685 or ECOLC_RS17950

72. S-methyl-L-methionine transport via diffusion (extracellular to periplasm)
   S-Methyl-L-methionine [extracellular space] ⇌ S-Methyl-L-methionine [periplasm]
   Genes: ECOLC_RS17950 or ECOLC_RS14330 or ECOLC_RS12200 or ECOLC_RS07685

73. L-galactonate transport via diffusion (extracellular to periplasm)
   L-Galactonate [extracellular space] ⇌ L-Galactonate [periplasm]
   Genes: ECOLC_RS07685 or ECOLC_RS12200 or ECOLC_RS14330 or ECOLC_RS17950

74. D-galactonate transport via diffusion (extracellular to periplasm)
   D-Galactonate [extracellular space] ⇌ D-Galactonate [periplasm]
   Genes: ECOLC_RS17950 or ECOLC_RS14330 or ECOLC_RS12200 or ECOLC_RS07685

75. D-galactarte transport via diffusion (extracellular to periplasm)
   D-Galactarate [extracellular space] ⇌ D-Galactarate [periplasm]
   Genes: ECOLC_RS17950 or ECOLC_RS14330 or ECOLC_RS12200 or ECOLC_RS07685

76. Mannitol transport via diffusion (extracellular to periplasm)
   D-Mannitol [extracellular space] ⇌ D-Mannitol [periplasm]
   Genes: ECOLC_RS17950 or ECOLC_RS14330 or ECOLC_RS12200 or ECOLC_RS07685

77. L-serine transport via diffusion (extracellular to periplasm)
   L-Serine [extracellular space] ⇌ L-Serine [periplasm]
   Genes: ECOLC_RS17950 or ECOLC_RS14330 or ECOLC_RS12200 or ECOLC_RS07685

78. Manganese (Mn+2) transport via diffusion (extracellular to periplasm)
   Manganese [extracellular space] ⇌ Manganese [periplasm]
   Genes: ECOLC_RS17950 or ECOLC_RS14330 or ECOLC_RS12200 or ECOLC_RS07685

79. Glycero-3-phosphoethanolamine transport via diffusion (extracellular to periplasm)
   Sn-Glycero-3-phosphoethanolamine [extracellular space] ⇌ Sn-Glycero-3-phosphoethanolamine [periplasm]
   Genes: ECOLC_RS14330 or ECOLC_RS12200 or ECOLC_RS07685 or ECOLC_RS17950

80. Glycerophoglycerol transport via diffusion (extracellular to periplasm)
   Glycerophosphoglycerol [extracellular space] ⇌ Glycerophosphoglycerol [periplasm]
   Genes: ECOLC_RS17950 or ECOLC_RS14330 or ECOLC_RS12200 or ECOLC_RS07685

81. Glycero-3-phospho-1-inositol transport via diffusion (extracellular to periplasm)
   Sn-Glycero-3-phospho-1-inositol [extracellular space] ⇌ Sn-Glycero-3-phospho-1-inositol [periplasm]
   Genes: ECOLC_RS17950 or ECOLC_RS14330 or ECOLC_RS12200 or ECOLC_RS07685

82. Biotin transport via diffusion (extracellular to periplasm)
   Biotin [extracellular space] ⇌ Biotin [periplasm]
   Genes: ECOLC_RS07685 or ECOLC_RS12200 or ECOLC_RS17950 or ECOLC_RS14330

83. Galactitol transport via diffusion (extracellular to periplasm)
   Galactitol [extracellular space] ⇌ Galactitol [periplasm]
   Genes: ECOLC_RS17950 or ECOLC_RS14330 or ECOLC_RS12200 or ECOLC_RS07685

84. Cadmium (Cd+2) transport via diffusion (extracellular to periplasm)
   Cadmium [extracellular space] ⇌ Cadmium [periplasm]
   Genes: ECOLC_RS17950 or ECOLC_RS14330 or ECOLC_RS12200 or ECOLC_RS07685

85. Glycerophosphserine transport via diffusion (extracellular to periplasm)
   Glycerophosphoserine [extracellular space] ⇌ Glycerophosphoserine [periplasm]
   Genes: ECOLC_RS17950 or ECOLC_RS14330 or ECOLC_RS12200 or ECOLC_RS07685

86. D-sorbitol transport via diffusion (extracellular to periplasm)
   D-Sorbitol [extracellular space] ⇌ D-Sorbitol [periplasm]
   Genes: ECOLC_RS17950 or ECOLC_RS14330 or ECOLC_RS12200 or ECOLC_RS07685

87. Butanesulfonate transport via diffusion (extracellular to periplasm)
   Butanesulfonate [extracellular space] ⇌ Butanesulfonate [periplasm]
   Genes: ECOLC_RS17950 or ECOLC_RS14330 or ECOLC_RS12200 or ECOLC_RS07685

88. Butyrate transport via diffusion (extracellular to periplasm)
   Butyrate (n-C4:0) [extracellular space] ⇌ Butyrate (n-C4:0) [periplasm]
   Genes: ECOLC_RS17950 or ECOLC_RS14330 or ECOLC_RS12200 or ECOLC_RS07685

89. Glucose 6-phosphate transport via diffusion (extracellular to periplasm)
   D-Glucose 6-phosphate [extracellular space] ⇌ D-Glucose 6-phosphate [periplasm]
   Genes: ECOLC_RS17950 or ECOLC_RS14330 or ECOLC_RS12200 or ECOLC_RS07685

90. D-galactose 1-phosphate transport via diffusion (extracellular to periplasm)
   Alpha-D-Galactose 1-phosphate [extracellular space] ⇌ Alpha-D-Galactose 1-phosphate [periplasm]
   Genes: ECOLC_RS17950 or ECOLC_RS14330 or ECOLC_RS12200 or ECOLC_RS07685

91. Calcium (Ca+2) transport via diffusion (extracellular to periplasm), EC 3.6.3.8
   Calcium [extracellular space] ⇌ Calcium [periplasm]
   Genes: ECOLC_RS17950 or ECOLC_RS14330 or ECOLC_RS12200 or ECOLC_RS07685

92. Beta D-galactose transport via diffusion (extracellular to periplasm)
   Beta D-Galactose [extracellular space] ⇌ Beta D-Galactose [periplasm]
   Genes: ECOLC_RS17950 or ECOLC_RS14330 or ECOLC_RS12200 or ECOLC_RS07685

93. D-galacturonate transport via diffusion (extracellular to periplasm)
   D-Galacturonate [extracellular space] ⇌ D-Galacturonate [periplasm]
   Genes: ECOLC_RS17950 or ECOLC_RS14330 or ECOLC_RS12200 or ECOLC_RS07685

94. Molybdate transport via diffusion (extracellular to periplasm)
   Molybdate [extracellular space] ⇌ Molybdate [periplasm]
   Genes: ECOLC_RS17950 or ECOLC_RS14330 or ECOLC_RS12200 or ECOLC_RS07685

95. D-galactose transport via diffusion (extracellular to periplasm)
   D-Galactose [extracellular space] ⇌ D-Galactose [periplasm]
   Genes: ECOLC_RS17950 or ECOLC_RS14330 or ECOLC_RS12200 or ECOLC_RS07685

96. D-glucosamine 6-phosphate transport via diffusion (extracellular to periplasm)
   D-Glucosamine 6-phosphate [extracellular space] ⇌ D-Glucosamine 6-phosphate [periplasm]
   Genes: ECOLC_RS17950 or ECOLC_RS14330 or ECOLC_RS12200 or ECOLC_RS07685

97. D-glucosamine transport via diffusion (extracellular to periplasm)
   D-Glucosamine [extracellular space] ⇌ D-Glucosamine [periplasm]
   Genes: ECOLC_RS17950 or ECOLC_RS14330 or ECOLC_RS12200 or ECOLC_RS07685

98. Shikimate transport via diffusion (extracellular to periplasm)
   Shikimate [extracellular space] ⇌ Shikimate [periplasm]
   Genes: ECOLC_RS17950 or ECOLC_RS14330 or ECOLC_RS12200 or ECOLC_RS07685

99. Selenite transport via diffusion (extracellular to periplasm)
   Selenite [extracellular space] ⇌ Selenite [periplasm]
   Genes: ECOLC_RS12200 or ECOLC_RS14330 or ECOLC_RS07685 or ECOLC_RS17950

100. SO2 transport via diffusion (extracellular to periplasm)
   Sulfur dioxide [extracellular space] ⇌ Sulfur dioxide [periplasm]
   Genes: ECOLC_RS17950 or ECOLC_RS14330 or ECOLC_RS12200 or ECOLC_RS07685

101. Gamma-butyrobetaine transport via diffusion (extracellular to periplasm)
   Gamma-butyrobetaine [extracellular space] ⇌ Gamma-butyrobetaine [periplasm]
   Genes: ECOLC_RS17950 or ECOLC_RS14330 or ECOLC_RS12200 or ECOLC_RS07685

102. Sulfite transport via diffusion (extracellular to periplasm)
   Sulfite [extracellular space] ⇌ Sulfite [periplasm]
   Genes: ECOLC_RS17950 or ECOLC_RS14330 or ECOLC_RS12200 or ECOLC_RS07685

103. CMP transport via diffusion (extracellular to periplasm)
   CMP [extracellular space] ⇌ CMP [periplasm]
   Genes: ECOLC_RS17950 or ECOLC_RS14330 or ECOLC_RS12200 or ECOLC_RS07685

104. Chloramphenicol transport via diffusion (extracellular to periplasm)
   Chloramphenicol [extracellular space] ⇌ Chloramphenicol [periplasm]
   Genes: ECOLC_RS12200 or ECOLC_RS07685 or ECOLC_RS14330 or ECOLC_RS17950

105. Phospho-L-threonine transport via diffusion (extracellular to periplasm)
   L-Threonine O-3-phosphate [extracellular space] ⇌ L-Threonine O-3-phosphate [periplasm]
   Genes: ECOLC_RS17950 or ECOLC_RS14330 or ECOLC_RS12200 or ECOLC_RS07685

106. Sulfate transport via diffusion (extracellular to periplasm)
   Sulfate [extracellular space] ⇌ Sulfate [periplasm]
   Genes: ECOLC_RS17950 or ECOLC_RS14330 or ECOLC_RS12200 or ECOLC_RS07685

107. Methanesulfonate transport via diffusion (extracellular to periplasm)
   Methanesulfonate [extracellular space] ⇌ Methanesulfonate [periplasm]
   Genes: ECOLC_RS17950 or ECOLC_RS14330 or ECOLC_RS12200 or ECOLC_RS07685

108. L-Cysteinylglycine transport via diffusion (extracellular to periplasm)
   Cys Gly [extracellular space] ⇌ Cys Gly [periplasm]
   Genes: ECOLC_RS17950 or ECOLC_RS14330 or ECOLC_RS12200 or ECOLC_RS07685

109. D-tartrate transport via diffusion (extracellular to periplasm)
   D-tartrate [extracellular space] ⇌ D-tartrate [periplasm]
   Genes: ECOLC_RS12200 or ECOLC_RS07685 or ECOLC_RS17950 or ECOLC_RS14330

110. CO2 transport via diffusion (extracellular to periplasm)
   CO2 [extracellular space] ⇌ CO2 [periplasm]
   Genes: ECOLC_RS17950 or ECOLC_RS14330 or ECOLC_RS12200 or ECOLC_RS07685

111. Tartrate transport via diffusion (extracellular to periplasm)
   L-tartrate [extracellular space] ⇌ L-tartrate [periplasm]
   Genes: ECOLC_RS17950 or ECOLC_RS14330 or ECOLC_RS12200 or ECOLC_RS07685

112. GDP transport via diffusion (extracellular to periplasm)
   GDP [extracellular space] ⇌ GDP [periplasm]
   Genes: ECOLC_RS12200 or ECOLC_RS07685 or ECOLC_RS14330 or ECOLC_RS17950

113. Choline transport via diffusion (extracellular to periplasm)
   Choline [extracellular space] ⇌ Choline [periplasm]
   Genes: ECOLC_RS17950 or ECOLC_RS14330 or ECOLC_RS12200 or ECOLC_RS07685

114. Spermidine transport via diffusion (extracellular to periplasm)
   Spermidine [extracellular space] ⇌ Spermidine [periplasm]
   Genes: ECOLC_RS17950 or ECOLC_RS14330 or ECOLC_RS12200 or ECOLC_RS07685

115. Nitrious oxide transport via diffusion (extracellular to periplasm)
   Nitrous oxide [extracellular space] ⇌ Nitrous oxide [periplasm]
   Genes: ECOLC_RS17950 or ECOLC_RS14330 or ECOLC_RS12200 or ECOLC_RS07685

116. L-glutamine transport via diffusion (extracellular to periplasm)
   L-Glutamine [extracellular space] ⇌ L-Glutamine [periplasm]
   Genes: ECOLC_RS17950 or ECOLC_RS14330 or ECOLC_RS12200 or ECOLC_RS07685

117. Ammonia transport via diffusion (extracellular to periplasm)
   Ammonium [extracellular space] ⇌ Ammonium [periplasm]
   Genes: ECOLC_RS17950 or ECOLC_RS14330 or ECOLC_RS12200 or ECOLC_RS07685

118. Cobalt (Co+2) transport via diffusion (extracellular to periplasm)
   Co2+ [extracellular space] ⇌ Co2+ [periplasm]
   Genes: ECOLC_RS17950 or ECOLC_RS14330 or ECOLC_RS12200 or ECOLC_RS07685

119. Taurine transport via diffusion (extracellular to periplasm)
   Taurine [extracellular space] ⇌ Taurine [periplasm]
   Genes: ECOLC_RS17950 or ECOLC_RS14330 or ECOLC_RS12200 or ECOLC_RS07685

120. Thiocyanate transport via diffusion (extracellular to periplasm)
   Thiocyanate [extracellular space] ⇌ Thiocyanate [periplasm]
   Genes: ECOLC_RS17950 or ECOLC_RS14330 or ECOLC_RS12200 or ECOLC_RS07685

121. Nicotinic acid transport via diffusion (extracellular to periplasm)
   Nicotinate [extracellular space] ⇌ Nicotinate [periplasm]
   Genes: ECOLC_RS17950 or ECOLC_RS14330 or ECOLC_RS12200 or ECOLC_RS07685

122. Chitobiose transport via diffusion (extracellular to periplasm)
   N,N'-diacetylchitobiose [extracellular space] ⇌ N,N'-diacetylchitobiose [periplasm]
   Genes: ECOLC_RS07685 or ECOLC_RS14330 or ECOLC_RS12200 or ECOLC_RS17950

123. Citrate transport via diffusion (extracellular to periplasm)
   Citrate [extracellular space] ⇌ Citrate [periplasm]
   Genes: ECOLC_RS17950 or ECOLC_RS14330 or ECOLC_RS12200 or ECOLC_RS07685

124. Nickel transport via diffusion (extracellular to periplasm)
   Nickel [extracellular space] ⇌ Nickel [periplasm]
   Genes: ECOLC_RS17950 or ECOLC_RS14330 or ECOLC_RS12200 or ECOLC_RS07685

125. D Galactosamine transport transport via diffusion extracellular to periplasm
   D Galactosamine [extracellular space] ⇌ D Galactosamine [periplasm]
   Genes: ECOLC_RS17950 or ECOLC_RS14330 or ECOLC_RS12200 or ECOLC_RS07685

126. (R)-Propane-1,2-diol transport via diffusion (extracellular to periplasm)
   (R)-Propane-1,2-diol [extracellular space] ⇌ (R)-Propane-1,2-diol [periplasm]
   Genes: ECOLC_RS17950 or ECOLC_RS14330 or ECOLC_RS12200 or ECOLC_RS07685

127. D-gluconate transport via diffusion (extracellular to periplasm)
   D-Gluconate [extracellular space] ⇌ D-Gluconate [periplasm]
   Genes: ECOLC_RS17950 or ECOLC_RS14330 or ECOLC_RS12200 or ECOLC_RS07685

128. Succinate transport via diffusion (extracellular to periplasm)
   Succinate [extracellular space] ⇌ Succinate [periplasm]
   Genes: ECOLC_RS17950 or ECOLC_RS14330 or ECOLC_RS12200 or ECOLC_RS07685

129. D-glucarate transport via diffusion (extracellular to periplasm)
   D-Glucarate [extracellular space] ⇌ D-Glucarate [periplasm]
   Genes: ECOLC_RS17950 or ECOLC_RS14330 or ECOLC_RS12200 or ECOLC_RS07685

130. Sucrose transport transport via diffusion (extracellular to periplasm)
   Sucrose [extracellular space] ⇌ Sucrose [periplasm]
   Genes: ECOLC_RS17950 or ECOLC_RS14330 or ECOLC_RS12200 or ECOLC_RS07685

131. NMN transport via diffusion (extracellular to periplasm)
   NMN [extracellular space] ⇌ NMN [periplasm]
   Genes: ECOLC_RS17950 or ECOLC_RS14330 or ECOLC_RS12200 or ECOLC_RS07685

132. (S)-Propane-1,2-diol transport via diffusion (extracellular to periplasm)
   (S)-Propane-1,2-diol [extracellular space] ⇌ (S)-Propane-1,2-diol [periplasm]
   Genes: ECOLC_RS17950 or ECOLC_RS14330 or ECOLC_RS12200 or ECOLC_RS07685

133. Sulfoaceate transport via diffusion (extracellular to periplasm)
   Sulfoacetate [extracellular space] ⇌ Sulfoacetate [periplasm]
   Genes: ECOLC_RS12200 or ECOLC_RS07685 or ECOLC_RS17950 or ECOLC_RS14330

134. Thymidine transport via diffusion (extracellular to periplasm)
   Thymidine [extracellular space] ⇌ Thymidine [periplasm]
   Genes: ECOLC_RS17950 or ECOLC_RS14330 or ECOLC_RS12200 or ECOLC_RS07685

135. D-glucuronate 1-phosphate transport via diffusion (extracellular to periplasm)
   D-Glucuronate 1-phosphate [extracellular space] ⇌ D-Glucuronate 1-phosphate [periplasm]
   Genes: ECOLC_RS17950 or ECOLC_RS14330 or ECOLC_RS12200 or ECOLC_RS07685

136. D-glucuronat transport via diffusion (extracellular to periplasm)
   D-Glucuronate [extracellular space] ⇌ D-Glucuronate [periplasm]
   Genes: ECOLC_RS17950 or ECOLC_RS14330 or ECOLC_RS12200 or ECOLC_RS07685

137. Sodium transport via diffusion (extracellular to periplasm)
   Sodium [extracellular space] ⇌ Sodium [periplasm]
   Genes: ECOLC_RS17950 or ECOLC_RS14330 or ECOLC_RS12200 or ECOLC_RS07685

138. L-glutamate transport via diffusion (extracellular to periplasm)
   L-Glutamate [extracellular space] ⇌ L-Glutamate [periplasm]
   Genes: ECOLC_RS17950 or ECOLC_RS14330 or ECOLC_RS12200 or ECOLC_RS07685

139. Thiamine transport via diffusion (extracellular to periplasm)
   Thiamin [extracellular space] ⇌ Thiamin [periplasm]
   Genes: ECOLC_RS17950 or ECOLC_RS14330 or ECOLC_RS12200 or ECOLC_RS07685

140. 23cAMP transport via diffusion (extracellular to periplasm)
   2',3'-Cyclic AMP [extracellular space] ⇌ 2',3'-Cyclic AMP [periplasm]
   Genes: ECOLC_RS17950 or ECOLC_RS14330 or ECOLC_RS12200 or ECOLC_RS07685

141. 23cCMP transport via diffusion (extracellular to periplasm)
   2',3'-Cyclic CMP [extracellular space] ⇌ 2',3'-Cyclic CMP [periplasm]
   Genes: ECOLC_RS17950 or ECOLC_RS14330 or ECOLC_RS12200 or ECOLC_RS07685